Reaction: H2O + Lys-Phe-(Gly)4 <-> Lysine + Phe-(Gly)4 (SABIO-RK)

Lactococcus lactis subsp. cremoris: membrane alanyl aminopeptidase (EC 3.4.11.2), pepN (P0C2T8). Source: A study of the substrate specificity of aminopeptidase N from Lactococcus lactis subsp. cremoris Wg2 (PMID 8579823).
  - H2O + Lys-Phe-(Gly)4 => Lysine + Phe-(Gly)4; recombinant; pH 7.2, 36 °C; Km(Lys-Phe-(Gly)4) 0.00031 M, concentration(Lys-Phe-(Gly)4) 0 to 0.001 M, concentration(unknown compound) 6.667e-09 katal l^-1